ZDB-PUB-190924-12 - bmp secretion
Organism: Danio rerio
Type: Gene Ontology causal activity model

Activities:
1. protein binding, enabled by marcksb [PMID 31545789]
   input: hsp70.3 [PMID 31545789]
   part of: positive regulation of BMP secretion [PMID 31545789]

Gene products: hsp70.3, marcksb